Lipopolysaccharides (part 3 of 14)
Rattus norvegicus, Comparative Toxicogenomics Database, MeSH D008070

- CD14 protein promotes the reaction [Lipopolysaccharides results in increased expression of NOS2 mRNA] (PMID 12133974)
- Tretinoin promotes the reaction [Lipopolysaccharides results in increased expression of CD14 mRNA] (PMID 16309824)
- dexamethasone 21-phosphate inhibits the reaction [Lipopolysaccharides results in increased expression of CD19 protein] (PMID 36996615)
- dexamethasone 21-phosphate inhibits the reaction [Lipopolysaccharides results in increased expression of CD22 mRNA] (PMID 36996615)
- CD40 protein affects the reaction [Curcumin affects the reaction [Lipopolysaccharides affects the expression of IL10 protein]] (PMID 35549587)
- CD40 protein affects the reaction [Curcumin affects the reaction [Lipopolysaccharides affects the expression of IL6 protein]] (PMID 35549587)
- CD40 protein affects the reaction [Curcumin affects the reaction [Lipopolysaccharides affects the expression of TNF protein]] (PMID 35549587)
- CD40 protein affects the reaction [Curcumin inhibits the reaction [Lipopolysaccharides results in increased phosphorylation of NFKBIA protein]] (PMID 35549587)
- CD40 protein affects the reaction [Curcumin inhibits the reaction [Lipopolysaccharides results in increased phosphorylation of RELA protein]] (PMID 35549587)
- CD40 protein affects the reaction [Lipopolysaccharides affects the expression of IL10 protein] (PMID 35549587)
- CD40 protein affects the reaction [Lipopolysaccharides affects the expression of IL6 protein] (PMID 35549587)
- CD40 protein affects the reaction [Lipopolysaccharides affects the expression of TNF protein] (PMID 35549587)
- CD40 protein affects the reaction [Lipopolysaccharides results in increased expression of CDH2 protein] (PMID 35549587)
- CD40 protein affects the reaction [Lipopolysaccharides results in increased phosphorylation of NFKBIA protein] (PMID 35549587)
- CD40 protein affects the reaction [Lipopolysaccharides results in increased phosphorylation of RELA protein] (PMID 35549587)
- Curcumin inhibits the reaction [Lipopolysaccharides results in increased expression of CD40 protein] (PMID 35549587)
- protosappanin A inhibits the reaction [Lipopolysaccharides results in increased expression of CD80 protein] (PMID 23840445)
- protosappanin A inhibits the reaction [Lipopolysaccharides results in increased expression of CD86 protein] (PMID 23840445)
- Curcumin inhibits the reaction [Lipopolysaccharides results in increased expression of CDH2 protein] (PMID 35549587)
- ICAM1 protein affects the reaction [Curcumin inhibits the reaction [Lipopolysaccharides results in increased expression of CDH2 protein]] (PMID 35549587)
- ICAM1 protein affects the reaction [Lipopolysaccharides results in increased expression of CDH2 protein] (PMID 35549587)
- [Lipopolysaccharides co-treated with Ranitidine] results in decreased expression of CDK6 mRNA (PMID 16415329)
- Lipopolysaccharides results in increased expression of and results in increased activity of CEBPD protein (PMID 18405661)
- astressin B inhibits the reaction [Lipopolysaccharides inhibits the reaction [CGB3 protein results in increased abundance of Testosterone]] (PMID 12207160)
- Lipopolysaccharides inhibits the reaction [CGB3 protein results in increased abundance of Testosterone] (PMID 12207160)
- wuzi yanzong analog inhibits the reaction [Lipopolysaccharides results in increased phosphorylation of CHUK protein] (PMID 21893401)
- Apigenin inhibits the reaction [Lipopolysaccharides results in increased expression of CKM protein] (PMID 25557508)
- [kaempferol inhibits the reaction [Lipopolysaccharides co-treated with TNF protein]] which results in increased expression of CLDN2 protein (PMID 36049518)
- [Lipopolysaccharides co-treated with TNF protein] results in increased expression of CLDN2 protein (PMID 36049518)
- pyrrolidine dithiocarbamic acid inhibits the reaction [Lipopolysaccharides results in decreased expression of CLEC10A mRNA] (PMID 17342418)
- [3-(2-hydroxy-4-(1,1-dimethylheptyl)phenyl)-4-(3-hydroxypropyl)cyclohexanol binds to and results in increased activity of CNR1 protein] inhibits the reaction [IFNG protein affects the reaction [Lipopolysaccharides results in increased abundance of Nitric Oxide]] (PMID 11727767)
- Rimonabant inhibits the reaction [[3-(2-hydroxy-4-(1,1-dimethylheptyl)phenyl)-4-(3-hydroxypropyl)cyclohexanol binds to and results in increased activity of CNR1 protein] inhibits the reaction [IFNG protein affects the reaction [Lipopolysaccharides results in increased abundance of Nitric Oxide]]] (PMID 11727767)
- Lipopolysaccharides inhibits the reaction [Thioacetamide results in increased expression of COL3A1 mRNA] (PMID 17621560)
- CPEB1 affects the reaction [Lipopolysaccharides results in increased expression of NOS2 protein] (PMID 21620800)
- Lipopolysaccharides results in increased expression of and results in increased phosphorylation of CPEB1 protein (PMID 21620800)
- pyrazolanthrone inhibits the reaction [Lipopolysaccharides results in increased expression of and results in increased phosphorylation of CPEB1 protein] (PMID 21620800)
- pyrazolanthrone inhibits the reaction [Lipopolysaccharides results in increased expression of CPEB1 mRNA] (PMID 21620800)
- Ranitidine promotes the reaction [Lipopolysaccharides results in increased expression of CREM mRNA] (PMID 16415329)
- 2-(2-amino-3-methoxyphenyl)-4H-1-benzopyran-4-one inhibits the reaction [Lipopolysaccharides results in increased expression of CRH mRNA] (PMID 21959975)
- 2-(2-amino-3-methoxyphenyl)-4H-1-benzopyran-4-one inhibits the reaction [Lipopolysaccharides results in increased expression of CRH protein] (PMID 21959975)
- Dipyrone inhibits the reaction [Lipopolysaccharides results in increased secretion of CRH protein] (PMID 11852909)
- Indomethacin inhibits the reaction [Lipopolysaccharides results in increased secretion of CRH protein] (PMID 11852909)
- SB 203580 inhibits the reaction [Lipopolysaccharides results in increased expression of CRH mRNA] (PMID 21959975)
- gossypin inhibits the reaction [Lipopolysaccharides results in increased expression of CRP protein] (PMID 37148149)
- [Simvastatin co-treated with Lipopolysaccharides] results in increased activity of CS protein (PMID 25674200)
- [Zymosan co-treated with Lipopolysaccharides] results in increased expression of CSF2 protein (PMID 16192389)
- Heparin inhibits the reaction [[Lipopolysaccharides co-treated with Ranitidine] results in increased expression of CSF3 mRNA] (PMID 16401727)
- [Lipopolysaccharides co-treated with Ranitidine] results in increased expression of CSF3 mRNA (PMID 16401727)
- Triglycerides promotes the reaction [Lipopolysaccharides results in increased expression of CSF3 mRNA] (PMID 18710323)
- Cysteine analog promotes the reaction [[Lipopolysaccharides results in decreased expression of CTH protein] which results in decreased chemical synthesis of Hydrogen Sulfide] (PMID 21308383)
- [Lipopolysaccharides results in decreased expression of CTH protein] which results in decreased chemical synthesis of Hydrogen Sulfide (PMID 21308383)
- nitroflurbiprofen inhibits the reaction [Lipopolysaccharides results in increased expression of CTH mRNA] (PMID 16491094)
- Lipopolysaccharides results in increased expression of and affects the localization of CTSD protein (PMID 39031462)
- [Lipopolysaccharides co-treated with Ranitidine] results in increased expression of CTSL mRNA (PMID 16415329)
- Acetylcysteine analog inhibits the reaction [Lipopolysaccharides results in increased expression of CXCL1 protein] (PMID 18257742)
- alpha-Tocopherol inhibits the reaction [Lipopolysaccharides results in increased expression of CXCL1 mRNA] (PMID 24333275)
- Edaravone inhibits the reaction [Lipopolysaccharides results in increased expression of CXCL1 protein] (PMID 15629513)
- epigallocatechin gallate inhibits the reaction [Lipopolysaccharides results in increased expression of CXCL1 protein] (PMID 15237969)
- MIR34A mRNA promotes the reaction [Sevoflurane inhibits the reaction [Lipopolysaccharides results in increased expression of CXCL1 mRNA]] (PMID 32147387)
- MIR34A mRNA promotes the reaction [Sevoflurane inhibits the reaction [Lipopolysaccharides results in increased expression of CXCL1 protein]] (PMID 32147387)
- Sevoflurane inhibits the reaction [Lipopolysaccharides results in increased expression of CXCL1 mRNA] (PMID 32147387)
- Sevoflurane inhibits the reaction [Lipopolysaccharides results in increased expression of CXCL1 protein] (PMID 32147387)
- STAT1 inhibits the reaction [Sevoflurane inhibits the reaction [Lipopolysaccharides results in increased expression of CXCL1 mRNA]] (PMID 32147387)
- STAT1 inhibits the reaction [Sevoflurane inhibits the reaction [Lipopolysaccharides results in increased expression of CXCL1 protein]] (PMID 32147387)
- cobaltiprotoporphyrin inhibits the reaction [Lipopolysaccharides results in increased expression of CXCL10 mRNA] (PMID 20861358)
- Ethanol promotes the reaction [Lipopolysaccharides results in increased expression of CXCL10 mRNA] (PMID 20861358)
- Lipopolysaccharides inhibits the reaction [Rutin results in decreased expression of CXCL12 mRNA] (PMID 28693884)
- alpha-Tocopherol inhibits the reaction [Lipopolysaccharides results in increased expression of CXCL2 mRNA] (PMID 24333275)
- Cadmium inhibits the reaction [Lipopolysaccharides results in increased expression of CXCL2 mRNA] (PMID 27496894)
- Heparin inhibits the reaction [[Lipopolysaccharides co-treated with Ranitidine] results in increased expression of CXCL2 mRNA] (PMID 16401727)
- Heparin inhibits the reaction [Ranitidine promotes the reaction [Lipopolysaccharides results in increased expression of CXCL2 protein]] (PMID 16401727)
- Ibuprofen inhibits the reaction [Lipopolysaccharides results in increased expression of CXCL2 protein] (PMID 11545620)
- [Lipopolysaccharides co-treated with Ranitidine] results in increased expression of CXCL2 mRNA (PMID 16401727)
- Lipopolysaccharides promotes the reaction [RELA protein binds to CXCL2 promoter] (PMID 23568217)
- oxymatrine inhibits the reaction [Lipopolysaccharides promotes the reaction [RELA protein binds to CXCL2 promoter]] (PMID 23568217)
- oxymatrine inhibits the reaction [Lipopolysaccharides results in increased expression of CXCL2 mRNA] (PMID 23568217)
- Pentoxifylline inhibits the reaction [[Ranitidine co-treated with Lipopolysaccharides] results in increased expression of CXCL2 protein] (PMID 17698507)
- [Ranitidine co-treated with Lipopolysaccharides] results in increased expression of CXCL2 protein (PMID 17698507)
- Ranitidine promotes the reaction [Lipopolysaccharides results in increased expression of CXCL2 mRNA] (PMID 16415329)
- Ranitidine promotes the reaction [Lipopolysaccharides results in increased expression of CXCL2 protein] (PMID 16401727)
- 5(S),6(R)-7-trihydroxyheptanoic acid, methyl ester inhibits the reaction [Lipopolysaccharides results in increased secretion of CXCL8 protein] (PMID 23063943)
- Roxithromycin inhibits the reaction [Lipopolysaccharides results in increased secretion of CXCL8 protein] (PMID 18197913)
- Simvastatin inhibits the reaction [Lipopolysaccharides results in increased secretion of CXCL8 protein] (PMID 19024099)
- alisol B 23-acetate inhibits the reaction [Lipopolysaccharides results in increased expression of CYBB protein] (PMID 31707400)
- Tigecycline inhibits the reaction [Lipopolysaccharides affects the localization of CYCS protein] (PMID 23200736)
- Lipopolysaccharides promotes the reaction [Vitamin K deficiency results in decreased expression of CYP11A1 mRNA] (PMID 21894328)
- Lipopolysaccharides promotes the reaction [Vitamin K deficiency results in decreased expression of CYP11A1 protein] (PMID 21894328)
- Clenbuterol inhibits the reaction [Lipopolysaccharides results in decreased activity of CYP1A1 protein] (PMID 15710352)
- Colforsin inhibits the reaction [Lipopolysaccharides results in decreased activity of CYP1A1 protein] (PMID 15710352)
- Isoproterenol inhibits the reaction [Lipopolysaccharides results in decreased activity of CYP1A1 protein] (PMID 15710352)
- N-(3-(aminomethyl)benzyl)acetamidine inhibits the reaction [Lipopolysaccharides results in decreased activity of CYP1A1 protein] (PMID 15542068)
- Propranolol inhibits the reaction [Clenbuterol inhibits the reaction [Lipopolysaccharides results in decreased activity of CYP1A1 protein]] (PMID 15710352)
- Propranolol inhibits the reaction [Isoproterenol inhibits the reaction [Lipopolysaccharides results in decreased activity of CYP1A1 protein]] (PMID 15710352)
- Clenbuterol inhibits the reaction [Lipopolysaccharides results in decreased activity of CYP1A2 protein] (PMID 15710352)
- Colforsin inhibits the reaction [Lipopolysaccharides results in decreased activity of CYP1A2 protein] (PMID 15710352)
- Isoproterenol inhibits the reaction [Lipopolysaccharides results in decreased activity of CYP1A2 protein] (PMID 15710352)
- N-(3-(aminomethyl)benzyl)acetamidine inhibits the reaction [Lipopolysaccharides results in decreased activity of CYP1A2 protein] (PMID 15542068)
- Propranolol inhibits the reaction [Clenbuterol inhibits the reaction [Lipopolysaccharides results in decreased activity of CYP1A2 protein]] (PMID 15710352)
- Propranolol inhibits the reaction [Isoproterenol inhibits the reaction [Lipopolysaccharides results in decreased activity of CYP1A2 protein]] (PMID 15710352)
- Lipopolysaccharides inhibits the reaction [Tretinoin results in increased expression of CYP26A1 mRNA] (PMID 17185629)
- Lipopolysaccharides inhibits the reaction [Tretinoin results in increased expression of CYP26B1 mRNA] (PMID 17185629)
- [Lipopolysaccharides co-treated with Isoniazid] results in increased expression of CYP7A1 mRNA (PMID 25331106)
- DAPK1 protein inhibits the reaction [MIR141 inhibits the reaction [Lipopolysaccharides results in increased expression of IL1B mRNA]] (PMID 34289745)
- DAPK1 protein inhibits the reaction [MIR141 inhibits the reaction [Lipopolysaccharides results in increased expression of IL1B protein]] (PMID 34289745)
- DAPK1 protein inhibits the reaction [MIR141 inhibits the reaction [Lipopolysaccharides results in increased expression of IL6 mRNA]] (PMID 34289745)
- DAPK1 protein inhibits the reaction [MIR141 inhibits the reaction [Lipopolysaccharides results in increased expression of IL6 protein]] (PMID 34289745)
- DAPK1 protein inhibits the reaction [MIR141 inhibits the reaction [Lipopolysaccharides results in increased expression of TNF mRNA]] (PMID 34289745)
- DAPK1 protein inhibits the reaction [MIR141 inhibits the reaction [Lipopolysaccharides results in increased expression of TNF protein]] (PMID 34289745)
- DAPK1 protein promotes the reaction [Lipopolysaccharides results in increased expression of IL1B mRNA] (PMID 34289745)
- DAPK1 protein promotes the reaction [Lipopolysaccharides results in increased expression of IL1B protein] (PMID 34289745)
- DAPK1 protein promotes the reaction [Lipopolysaccharides results in increased expression of IL6 mRNA] (PMID 34289745)
- DAPK1 protein promotes the reaction [Lipopolysaccharides results in increased expression of IL6 protein] (PMID 34289745)
- DAPK1 protein promotes the reaction [Lipopolysaccharides results in increased expression of TNF mRNA] (PMID 34289745)
- DAPK1 protein promotes the reaction [Lipopolysaccharides results in increased expression of TNF protein] (PMID 34289745)
- 3-methyladenine promotes the reaction [Lipopolysaccharides results in increased expression of DDIT3 protein] (PMID 37654027)
- 4-phenylbutyric acid inhibits the reaction [[Lipopolysaccharides co-treated with Galactosamine] results in increased expression of DDIT3 mRNA] (PMID 28844859)
- 4-phenylbutyric acid inhibits the reaction [Lipopolysaccharides results in increased expression of DDIT3 protein] (PMID 37654027)
- DDIT3 protein affects the reaction [Lipopolysaccharides results in increased expression of NLRP3 protein] (PMID 37654027)
- DDIT3 protein affects the reaction [Lipopolysaccharides results in increased secretion of IL18 protein] (PMID 37654027)
- DDIT3 protein affects the reaction [Lipopolysaccharides results in increased secretion of IL1B protein] (PMID 37654027)
- ethyl 6-(N-(2-chloro-4-fluorophenyl)sulfamoyl)cyclohex-1-ene-1-carboxylate inhibits the reaction [Lipopolysaccharides results in increased expression of DDIT3 protein] (PMID 33677747)
- [Lipopolysaccharides co-treated with Galactosamine] results in increased expression of DDIT3 mRNA (PMID 28844859)
- Sirolimus inhibits the reaction [Lipopolysaccharides results in increased expression of DDIT3 protein] (PMID 37654027)
- SREBF2 protein affects the reaction [Lipopolysaccharides results in increased expression of DDIT3 protein] (PMID 33677747)
- [Lipopolysaccharides co-treated with Ranitidine] results in increased expression of DDIT4 mRNA (PMID 16415329)
- Glucocorticoids promotes the reaction [Lipopolysaccharides results in increased activity of DIO2 protein] (PMID 21068073)
- Glucocorticoids promotes the reaction [Lipopolysaccharides results in increased expression of DIO2 mRNA] (PMID 21068073)
- Mifepristone inhibits the reaction [Glucocorticoids promotes the reaction [Lipopolysaccharides results in increased activity of DIO2 protein]] (PMID 21068073)
- Mifepristone inhibits the reaction [Glucocorticoids promotes the reaction [Lipopolysaccharides results in increased expression of DIO2 mRNA]] (PMID 21068073)
- Sulfasalazine inhibits the reaction [Lipopolysaccharides results in increased activity of DIO2 protein] (PMID 21068073)
- Sulfasalazine inhibits the reaction [Lipopolysaccharides results in increased expression of DIO2 mRNA] (PMID 21068073)
- Ranitidine promotes the reaction [Lipopolysaccharides results in increased expression of DIO3 mRNA] (PMID 16415329)
- Curcumin promotes the reaction [Lipopolysaccharides results in increased phosphorylation of DUSP1 protein] (PMID 20885979)
- [Lipopolysaccharides co-treated with Ranitidine] results in increased expression of DUSP1 mRNA (PMID 16415329)
- Lipopolysaccharides results in increased expression of and results in increased phosphorylation of DUSP1 protein (PMID 20885979)
- SB 203580 promotes the reaction [Lipopolysaccharides results in increased phosphorylation of DUSP1 protein] (PMID 20885979)
- 5,7-dihydroxy-6-methoxy-2-phenylchromen-4-one promotes the reaction [Lipopolysaccharides results in increased expression of ECE1 mRNA] (PMID 26694894)
- 5,7-dihydroxy-6-methoxy-2-phenylchromen-4-one promotes the reaction [Lipopolysaccharides results in increased expression of ECE1 protein] (PMID 26694894)
- 5,7-dihydroxy-6-methoxy-2-phenylchromen-4-one promotes the reaction [Lipopolysaccharides results in increased expression of and results in increased secretion of EDN1 protein] (PMID 26694894)
- 5,7-dihydroxy-6-methoxy-2-phenylchromen-4-one promotes the reaction [Lipopolysaccharides results in increased expression of EDN1 mRNA] (PMID 26694894)
- [cyclo(Trp-Asp-Pro-Val-Leu) co-treated with BQ 788] inhibits the reaction [5,7-dihydroxy-6-methoxy-2-phenylchromen-4-one promotes the reaction [Lipopolysaccharides results in increased expression of EDN1 protein]] (PMID 26694894)
- Lipopolysaccharides results in increased expression of and results in increased secretion of EDN1 protein (PMID 26694894)
- Ranitidine promotes the reaction [Lipopolysaccharides results in increased expression of EFNA1 mRNA] (PMID 16415329)
- [Lipopolysaccharides co-treated with Ranitidine] results in decreased expression of EGFL7 mRNA (PMID 16415329)
- Lactulose inhibits the reaction [[Thioacetamide co-treated with Galactosamine co-treated with Lipopolysaccharides] results in increased expression of EGFR mRNA] (PMID 36414212)
- Lactulose inhibits the reaction [[Thioacetamide co-treated with Galactosamine co-treated with Lipopolysaccharides] results in increased expression of EGFR protein] (PMID 36414212)
- qingdu inhibits the reaction [[Thioacetamide co-treated with Galactosamine co-treated with Lipopolysaccharides] results in increased expression of EGFR mRNA] (PMID 36414212)
- qingdu inhibits the reaction [[Thioacetamide co-treated with Galactosamine co-treated with Lipopolysaccharides] results in increased expression of EGFR protein] (PMID 36414212)
- [Thioacetamide co-treated with Galactosamine co-treated with Lipopolysaccharides] results in increased expression of EGFR mRNA (PMID 36414212)
- [Thioacetamide co-treated with Galactosamine co-treated with Lipopolysaccharides] results in increased expression of EGFR protein (PMID 36414212)
- Heparin inhibits the reaction [[Lipopolysaccharides co-treated with Ranitidine] results in increased expression of EGLN3 mRNA] (PMID 16401727)
- [Lipopolysaccharides co-treated with Ranitidine] results in increased expression of EGLN3 mRNA (PMID 16401727, 16415329)
- [Lipopolysaccharides co-treated with Ranitidine] results in increased expression of EGR1 mRNA (PMID 16401727)
- Ranitidine promotes the reaction [Lipopolysaccharides results in increased expression of EGR1 mRNA] (PMID 16415329)
- 3-methyladenine promotes the reaction [Lipopolysaccharides results in increased phosphorylation of EIF2AK3 protein] (PMID 37654027)
- 4-phenylbutyric acid inhibits the reaction [Lipopolysaccharides results in increased phosphorylation of EIF2AK3 protein] (PMID 37654027)
- Sirolimus inhibits the reaction [Lipopolysaccharides results in increased phosphorylation of EIF2AK3 protein] (PMID 37654027)
- 4-phenylbutyric acid affects the reaction [[Lipopolysaccharides co-treated with Galactosamine] results in decreased phosphorylation of EIF2S1 protein] (PMID 28844859)
- 4-phenylbutyric acid inhibits the reaction [[Lipopolysaccharides co-treated with Galactosamine] results in increased expression of EIF2S1 mRNA] (PMID 28844859)
- [Lipopolysaccharides co-treated with Galactosamine] results in increased expression of and results in decreased phosphorylation of EIF2S1 protein (PMID 28844859)
- [Lipopolysaccharides co-treated with Galactosamine] results in increased expression of EIF2S1 mRNA (PMID 28844859)
- Cilomilast inhibits the reaction [Lipopolysaccharides results in increased secretion of EPX protein] (PMID 11907180)
- NVP ABE171 inhibits the reaction [Lipopolysaccharides results in increased secretion of EPX protein] (PMID 11907180)
- nitroaspirin inhibits the reaction [Lipopolysaccharides results in increased expression of F3 mRNA] (PMID 12473561)
- nitroaspirin inhibits the reaction [Lipopolysaccharides results in increased expression of F3 protein] (PMID 12473561)
- Ranitidine inhibits the reaction [Lipopolysaccharides results in decreased expression of F3 mRNA] (PMID 16415329)
- [Lipopolysaccharides results in decreased expression of FAAH protein] which results in increased abundance of anandamide (PMID 11556820)
- Honghua extract, Carthamus tinctorius inhibits the reaction [Lipopolysaccharides results in increased expression of FADD protein] (PMID 31486215)
- Honghua extract, Carthamus tinctorius inhibits the reaction [Lipopolysaccharides results in increased expression of FAS protein] (PMID 31486215)
- Honghua extract, Carthamus tinctorius inhibits the reaction [Lipopolysaccharides results in increased expression of FASLG protein] (PMID 31486215)
- FBXO3 protein inhibits the reaction [MIR219A1 mRNA inhibits the reaction [[Lipopolysaccharides co-treated with Adenosine Triphosphate] results in increased expression of GSDMD protein]] (PMID 35962723)
- FBXO3 protein inhibits the reaction [MIR219A1 mRNA inhibits the reaction [[Lipopolysaccharides co-treated with Adenosine Triphosphate] results in increased expression of IL18 protein]] (PMID 35962723)
- FBXO3 protein inhibits the reaction [MIR219A1 mRNA inhibits the reaction [[Lipopolysaccharides co-treated with Adenosine Triphosphate] results in increased expression of IL1B protein]] (PMID 35962723)
- FBXO3 protein inhibits the reaction [MIR219A1 mRNA inhibits the reaction [[Lipopolysaccharides co-treated with Adenosine Triphosphate] results in increased expression of NLRP3 protein]] (PMID 35962723)
- FBXO3 protein inhibits the reaction [MIR219A1 mRNA inhibits the reaction [[Lipopolysaccharides co-treated with Adenosine Triphosphate] results in increased expression of PYCARD protein]] (PMID 35962723)
- FBXO3 protein promotes the reaction [[Lipopolysaccharides co-treated with Adenosine Triphosphate] results in increased expression of GSDMD protein] (PMID 35962723)
- FBXO3 protein promotes the reaction [[Lipopolysaccharides co-treated with Adenosine Triphosphate] results in increased expression of IL18 protein] (PMID 35962723)
- FBXO3 protein promotes the reaction [[Lipopolysaccharides co-treated with Adenosine Triphosphate] results in increased expression of IL1B protein] (PMID 35962723)
- FBXO3 protein promotes the reaction [[Lipopolysaccharides co-treated with Adenosine Triphosphate] results in increased expression of NLRP3 protein] (PMID 35962723)
- FBXO3 protein promotes the reaction [[Lipopolysaccharides co-treated with Adenosine Triphosphate] results in increased expression of PYCARD protein] (PMID 35962723)
- dexamethasone 21-phosphate inhibits the reaction [Lipopolysaccharides results in increased expression of FCGR2B mRNA] (PMID 36996615)
- dexamethasone 21-phosphate inhibits the reaction [Lipopolysaccharides results in increased expression of FCRLA mRNA] (PMID 36996615)
- [kaempferol inhibits the reaction [Lipopolysaccharides co-treated with TNF protein]] which results in increased expression of FGF2 protein (PMID 36049518)
- [Lipopolysaccharides co-treated with TNF protein] results in increased expression of FGF2 protein (PMID 36049518)
- [MK 2206 inhibits the reaction [Lipopolysaccharides co-treated with TNF protein]] which results in increased expression of FGF2 protein (PMID 36049518)
- Plant Extracts inhibits the reaction [Lipopolysaccharides results in increased expression of FGF2 protein] (PMID 27098997)
- U 0126 inhibits the reaction [Lipopolysaccharides results in increased expression of FGF2 protein] (PMID 30980805)
- [Lipopolysaccharides co-treated with Ranitidine] results in increased expression of FGF23 mRNA (PMID 16415329)
- [Lipopolysaccharides co-treated with Thymic Factor, Circulating co-treated with Zinc] results in increased expression of FGF9 protein (PMID 12639846)
- pimagedine inhibits the reaction [Lipopolysaccharides results in decreased expression of FMO1 mRNA] (PMID 10462538)
- pimagedine inhibits the reaction [Lipopolysaccharides results in decreased expression of FMO1 protein] (PMID 10462538)
- Lipopolysaccharides inhibits the reaction [Carbon Tetrachloride results in increased expression of FN1 protein] (PMID 15030980)
- Lipopolysaccharides inhibits the reaction [Ozone results in increased expression of FN1 protein] (PMID 8086166)
- Indomethacin affects the reaction [Lipopolysaccharides results in increased expression of FOS protein] (PMID 12646303)
- [Lipopolysaccharides co-treated with Ranitidine] results in increased expression of FOS mRNA (PMID 16415329)
- Ranitidine promotes the reaction [Lipopolysaccharides results in increased expression of FOSL2 mRNA] (PMID 16415329)
- [Lipopolysaccharides co-treated with Ranitidine] results in increased expression of FOXQ1 mRNA (PMID 16415329)
- [Lipopolysaccharides co-treated with Ranitidine] results in increased expression of FST mRNA (PMID 16415329)
- Ranitidine promotes the reaction [Lipopolysaccharides results in increased expression of FST mRNA] (PMID 16415329)
- [Lipopolysaccharides co-treated with Ranitidine] results in increased expression of GADD45A mRNA (PMID 16415329)
- Honghua extract, Carthamus tinctorius inhibits the reaction [Lipopolysaccharides results in increased expression of and results in increased phosphorylation of GATA4 protein] (PMID 31714667)
- IGF1R protein affects the reaction [Honghua extract, Carthamus tinctorius inhibits the reaction [Lipopolysaccharides results in increased phosphorylation of GATA4 protein]] (PMID 31714667)
- Lipopolysaccharides results in increased expression of and results in increased phosphorylation of GATA4 protein (PMID 31714667)
- tyrphostin AG 1024 inhibits the reaction [Honghua extract, Carthamus tinctorius inhibits the reaction [Lipopolysaccharides results in increased phosphorylation of GATA4 protein]] (PMID 31714667)
- GCG protein inhibits the reaction [Lipopolysaccharides results in increased expression of IL1B] (PMID 28842383)
